Pathway figure: LncRNA‐mediated posttranslational modification of other proteins involved in metabolic pathways
Paper: LncRNA‐mediated posttranslational modifications and reprogramming of energy metabolism in cancer. Yue‐Tao Tan, et al. Cancer Commun (Lond). 2021 Feb;41(2):109-120. PMC7896749, F3
Automatic matches of the figure's words to Homo sapiens gene names (unchecked): DHX9, MALAT1, FUS, SIRT1, MDM2

Caption: LncRNA‐mediated posttranslational modification of other proteins involved in metabolic pathways. LncRNA‐mediated posttranslational modifications of metabolic pathways include phosphorylation of AMPK signalling pathway components by MACC1‐AS1, NBR2, LINP1, and ANRIL; phosphorylation of PI3K/AKT signalling pathway components by LINC00184, AK023948, LINC00470, and LOC572558; and phosphorylation, ubiquitination, and acetylation of p53 signalling pathway components by LOC572558, LINK‐A, PRAL, and MALAT1. LncRNA: long noncoding RNA; AMPK: adenosine monophosphate‐activated protein kinase; MACC1: metastasis‐associated in colon cancer‐1; NBR2: neighbour of BRCA1 gene 2; LINP1: lncRNA in nonhomologous end joining pathway 1; ANRIL: antisense noncoding RNA in the INK4 locus; PI3K: phosphoinositide‐3‐kinase; LINK‐A: long intergenic noncoding RNA for kinase activation; PRAL: p53 regulation‐associated lncRNA; MALAT1: metastasis‐associated lung adenocarcinoma transcript 1; Ac, acetylation; P, phosphorylation; Ub, ubiquitination; HNF4α: hepatocyte nuclear factor 4 alpha; DHX9: DEAH (Asp‐Glu‐Ala‐ His) box helicase proteins 9; FUS: fused in sarcoma; MDM2: murine double minute 2; HSP90: heat shock protein 90; SIRT1: Sirtuin 1
